Type: protein
Organism: Homo sapiens

Curated causal relations that act on it:
1. GLI2 (Transcription activator GLI2) increases the expression of [this protein] by transcriptional regulation (indirect).
  Evidence (PMID 23034409; Homo sapiens, lung microvascular endothelial cell): we propose that chromatin looping between SDR and [this protein] allows GLI2 to increase [this protein] activity specifically in lung endothelium.

Regulated entity: FOXF1
Identifier: Q12946
Protein name: Forkhead box protein F1